Phosphonate and phosphinate metabolism in Ogataea polymorpha
Subsystem of hanpo-GEM, a genome-scale metabolic model of Ogataea polymorpha. It holds 2 reactions and 2 genes.

- choline phosphate + CTP + H+ => CDP-choline + diphosphate in the cytoplasm. choline phosphate cytididyltransferase (EC 2.7.7.15), encoded by Hanpo2_76390.
- CTP + H+ + O-phosphoethanolamine => CDP-ethanolamine + diphosphate in the cytoplasm. phosphoethanolamine cytidyltransferase (EC 2.7.7.14), encoded by Hanpo2_16355.

Genes: Hanpo2_76390, Hanpo2_16355